Enzyme: Transferred to 2.7.13.1
EC 2.7.3.11
Class: Transferases > Transferring phosphorus-containing groups > Phosphotransferases with a nitrogenous group as acceptor

[Comment]
- Transferred entry: protein-histidine pros-kinase. Now EC 2.7.13.1, protein-histidine pros-kinase

[History]
- EC 2.7.3.11 created 1989, deleted 2005
